L-proline biosynthesis in Anaeromyxobacter sp. (strain Fw109-5)

Class: Amino-acid biosynthesis

Sub-pathway: L-glutamate 5-semialdehyde from L-glutamate
Step 2 of 2: Gamma-glutamyl phosphate reductase, gene proA (Anae109_0227), UniProt A7H6U9, EC 1.2.1.41
  L-glutamate 5-semialdehyde + phosphate + NADP(+) = L-glutamyl 5-phosphate + NADPH + H(+) [RHEA:19541]
  Location: Cytoplasm
  Evidence for the pathway: by sequence model
